Pathway figure: Schematics of TDP-43-induced pathology
Paper: Molecular Mechanisms of TDP-43 Misfolding and Pathology in Amyotrophic Lateral Sclerosis. Archana Prasad, et al. Front Mol Neurosci. 2019;12:25. PMC6382748, Figure 6
Possible Homo sapiens genes, matched automatically to the figure's text: TARDBP, HMBS, NFIC, CHD2

Caption: Schematics of TDP-43-induced pathology. Several aspects of TDP-43-linked cellular dysfunctions have been identified in ALS, such as nuclear depletion which leads to aberrant RNA metabolism and a loss of autoregulation of TDP-43 levels. Cytoplasmic accumulation of the hyper-phosphorylated and ubiquitinated TDP-43 are ALS disease hallmarks. Fragmentation of TDP-43 leads to the formation of toxic and aggregation-prone C-terminal fragments (CTFs). TDP-43 mutations can lead to abnormal stress granule assembly and release. Aberrantly increased mitochondrial localization of TDP-43 impairs its function. TDP-43 is also associated with the misregulated autophagy and proteosomal processes. TDP-43 expression perturbs the endocytosis process possibly by altering the expression of key endocytic components. Also, the TDP-43 aggregates have been identified as an inhibitor of the endolysosomal pathway. TDP-43 interacts with chromatin remodeling protein CHD2 and perturbs the chromatin dynamics which prevents the expressions of heat shock proteins. Prion-like inter-cellular propagation of detergent-resistant, β-sheet-rich aggregates of TDP-43, has also been demonstrated in the neuronal cell models. CHD2, chromodomain helicase DNA binding protein 2; CTF, C-terminal fragments; ER, endoplasmic reticulum; HSP, heat shock protein; P, phosphorylation; Ub, ubiquitination; UPS, ubiquitin-proteasome system.
